IKK related kinases bound to dsRNA:TLR3:TICAM1 activate IRF3

Organism: Gallus gallus
Source: Reactome R-GGA-433835

Parent pathway: TLR3 cascade
Sub-pathways:
- Viral dsRNA:TLR3:TICAM1 Complex Activates IKBKE_CHICK
- Viral dsRNA:TLR3:TICAM1 Complex Activates TBK1

Cell stimulation with viral double-stranded (ds) RNA and bacterial lipopolysaccharide (LPS) activate Toll-like receptors 3 (TLR3) and TLR4, respectively, triggering the activation the activation of two IKK-related serine/threonine kinases, TANK-binding kinase 1 (TBK1) and IκB kinase ε (IKKε, IKBKE) which directly phosphorylate interferon regulatory factor 3 (IRF3) and IRF7 promoting their dimerization and translocation into the nucleus. Although both kinases show structural and functional similarities, it seems that TBK1 and IKBKE differ in their regulation of downstream signaling events of TLR3/TLR4.
IRF3 activation and interferon β (IFNβ) production by poly(I:C), a synthetic analog of dsRNA, are decreased in TBK1-deficient mouse fibroblasts, whereas normal activation was observed in the IKBKE-deficient fibroblasts. However, in double-deficient mouse fibroblasts, the activation of IRF3 is completely abolished, suggesting a partially redundant functions of TBK1 and IKKε (IKBKE) (Hemmi H et al., 2004).
The poly(I:C)-induced phosphorylation of TBK1 and IRF3 was abolished in TRIF (TICAM1)-knockout human keratinocyte HACAT cells (Bakshi S et al., 2017). TICAM1 is utilized as an adaptor protein by TLR3 and TLR4 (Yamamoto M et al., 2003).
TLR3 recruits and activates PI3 kinase (PI3K), which activates the downstream kinase, Akt, leading to full phosphorylation and activation of IRF3 (Sarkar SN et al., 2004). When PI3K is not recruited to TLR3 or its activity is blocked, IRF3 is only partially phosphorylated and fails to bind the promoter of the target gene (Sarkar SN et al., 2004).
Evidence (PubMed): 15210742, 12855817, 12692549, 15502848, 28159912

Participating genes (sub-pathways included) (5): ENSGALP00000021757, IRF3, TBK1, TICAM1, TLR3